HSPs prime immune responses responsible for eradication of premalignant cells
Immunosurveillance of cancer and the Heat Shock Protein-CD91 pathway. Robert J. Binder. Cell Immunol. ;343:103814-103814. PMC6239979, F1

HSPs prime immune responses responsible for eradication of premalignant cells. HSPs released from aberrant, membrane compromised cells engage dendritic cells locally or in the draining lymph nodes via the receptor CD91. Dendritic cells mature and cross-present HSP-chaperoned antigens to T cells. T cells are primed and NK cells are activated by these DCs. Activated effector cells eliminate aberrant, premalignant cells prior to formation of cancer.

Automatic matches of the figure's words to Homo sapiens gene names (unchecked): MAPK14, MAPK11, MAPK13, MAPK12, MAPK3, MAPK8, MAPK1, MAPK9, MAPK10, NFKB1, NFKB2, REL, RELA, RELB, CD4, LRP1
